NADH to trimethylamine N-oxide electron transfer (MetaCyc pathway; reactions matched in BKMS-react)

-  (EC 1.6.5); NAD(P)H dehydrogenase (quinone) (EC 1.6.5.2) [Homo sapiens NQO1; Mus musculus Nqo1; Escherichia coli K-12 chrR, kefF, kefG, nfsB, wrbA, qorB; Arabidopsis thaliana FQR1, At4g27270, At4g36750, At5g58800, NQR]; NADH:quinone reductase (non-electrogenic) (EC 1.6.5.9) [Saccharomyces cerevisiae S288C NDE1, NDE2, NDI1; Escherichia coli K-12 ndh; Arabidopsis thaliana NDA1, NDA2, NDB1, NDB2, NDB3, NDB4, NDC1]; NADH:ubiquinone reductase (H+-translocating) (EC 7.1.1.2) [Homo sapiens NDUFS1, NDUFS2, NDUFS3, NDUFS7, NDUFS8, NDUFV1, NDUFV2, MT-ND1, MT-ND2, MT-ND3, MT-ND4L, MT-ND4; Mus musculus Ndufs1, Ndufs2, Ndufs3, Ndufs7, Ndufs8, Ndufv1, Ndufv2, Mtnd1, mt-Nd2, mt-Nd3, Mtnd4l, Mtnd4; Arabidopsis thaliana At1g79010, At1g16700, EMB1467, NAD7, NAD9, At5g11770, At5g08530, At4g02580, ND1, ND2, ND3, ND4L; Bacillus subtilis subsp. subtilis str. 168 ahpF]; NADH:ubiquinone reductase (Na+-transporting) (EC 7.2.1.1): vitamin K2 + NADH = reduced vitamin K2 + NAD+
   note: natural substrates
   ids: KEGG R02964; MetaCyc RXN-20991,RXN0-5388,RXN0-7123; BRENDA BS260199_WOP,BS389339
- no enzyme assigned: trimethylamine N-oxide + H+ + menaquinol = H2O + trimethylamine + menaquinone
   note: natural substrates
   ids: MetaCyc RXN0-5264
Gene names in square brackets are Swiss-Prot proteins with that EC number.